MNXR114674: lactosylceramide 4-alpha-galactosyltransferase

Reaction: UDP + NOR2 antigen = NORint + UDP-D-galactose
Not balanced or not checked.
EC numbers: 2.4.1.228 (lactosylceramide 4-alpha-galactosyltransferase)

The same reaction in each source database:
- KEGG R11377: UDP-D-galactose + NORint <=> UDP + NOR2 antigen
